A KEGG ortholog group

Pathways:
Cationic antimicrobial peptide (CAMP) resistance (map01503)

Name of this ortholog: copper homeostasis protein (lipoprotein)
KEGG ortholog K06079
Symbol: cutF, nlpE

Genes in model organisms:
Escherichia coli K-12 MG1655: nlpE

Cross-references:
COG: COG3015

References:
Gupta SD et al. Identification of cutC and cutF (nlpE) genes involved in copper tolerance in Escherichia coli. J Bacteriol 177:4207-15 (1995) PMID:7635807
